YNCE0028C (SGD:S000006701)
Organism: Saccharomyces cerevisiae S288C
Type: Gene Ontology causal activity model

Annotated activities:
- YNCE0028C acts in translational elongation [curator inference: PMID 9023104]
- YNCE0028C has triplet codon-amino acid adaptor activity [match to sequence model: PMID 9023104]
Other statements:
- YNCE0028C (located in cytosol) [curator inference: PMID 9023104]